Organism: Homo sapiens

Regulation collected from pathway and interaction resources:
1. MAD2L1BP (MAD2L1-binding protein) inhibits [this complex] [SIGNOR; PMID 25092294]
2. TRIP13 (Pachytene checkpoint protein 2 homolog) inhibits [this complex] [SIGNOR; PMID 25092294]
3. Signalling regulators without a cited paper, each inhibits [this complex]: MAD2L1BP+TRIP13 [KEGG-MEDICUS]

Intercellular roles and location: intracellular

Target: BUB1B+BUB3+CDC20+MAD2L1
Identifier: complex of O43684_O60566_Q12834_Q13257